Automatic matches of the figure's words to Caenorhabditis elegans gene names (unchecked): mab-5, egl-5, lin-32, ref-1, mab-3, lin-44, lin-17, pkd-2, trp-4, tba-9, ram-5, tba-6

Caption: Model: the Wnt/β-catenin asymmetry pathway patterns LIN-32 expression during ray development to diversify ray cell fates. Shading of nuclei indicates LIN-32 expression; “SYS/POP” refers to the SYS-1/POP-1 ratio that determines the output of the Wnt/β-catenin signaling pathway. In addition to regulation by lin-17 and lin-44, our findings also indicate a possible role for cell-intrinsic polarity-generating mechanisms. For details, see Discussion.
Paper: The Wnt/β-Catenin Asymmetry Pathway Patterns the Atonal Ortholog lin-32 to Diversify Cell Fate in a Caenorhabditis elegans Sensory Lineage. Renee M. Miller, et al. J Neurosci. 2011 Sep 14;31(37):13281-13291. PMC3183998, F8
Pathway figure: Model: the Wnt/Beta-catenin asymmetry pathway patterns LIN-32 expression during ray development to diversify ray cell fates
